A KEGG ortholog group

Pathways
  Homologous recombination (map03440)
  Fanconi anemia pathway (map03460)

Functional classification
  KEGG Orthology (KO) > Brite Hierarchies > Protein families: genetic information processing > DNA repair and recombination proteins
  DNA repair and recombination proteins > Eukaryotic type > DSBR (double strand breaks repair) > HR (homologous recombination) > Bloom's syndrome complex (BTR)
  DNA repair and recombination proteins > Eukaryotic type > DSBR (double strand breaks repair) > FA (Fanconi anemia) pathway > Bloom's syndrome complex (BTR)

This ortholog is RecQ-mediated genome instability protein 1.
KEGG ortholog K10990
Symbol: RMI1, BRAP75

Genes in model organisms
  Homo sapiens (human): RMI1
  Mus musculus (house mouse): Rmi1
  Caenorhabditis elegans (nematode): rmh-2
  Arabidopsis thaliana (thale cress): RMI1
  Rattus norvegicus (rat): Rmi1
  Danio rerio (zebrafish): rmi1
  Oryza sativa japonica (Japanese rice): BLAP75

References
  Yin J et al. BLAP75, an essential component of Bloom's syndrome protein complexes that maintain genome integrity. EMBO J 24:1465-76 (2005) doi:10.1038/sj.emboj.7600622
